MNXR168702: long-chain-fatty-acid--[acyl-carrier-protein] ligase

Reaction: a long-chain fatty acyl-[ACP] + diphosphate + AMP = holo-[ACP] + ATP + a long-chain fatty acid
Not balanced or not checked.
Compounds:
- a long-chain fatty acyl-[ACP] (MNXM1090504; rheaG:12682)
- diphosphate (MNXM11; chebi:33019), HO7P2, charge -3, SMILES [H]OP(=O)([O-])OP(=O)([O-])[O-]
- AMP (MNXM728294; chebi:456215), C10H12N5O7P, charge -2, SMILES NC1=NC=NC2=C1N=CN2[C@@H]1O[C@H](COP(=O)([O-])[O-])[C@@H](O)[C@H]1O
- holo-[ACP] (MNXM1091285; rheaG:9685)
- ATP (MNXM3; chebi:30616), C10H12N5O13P3, charge -4, SMILES NC1=NC=NC2=C1N=CN2[C@@H]1O[C@H](COP(=O)([O-])OP(=O)([O-])OP(=O)([O-])[O-])[C@@H](O)[C@H]1O
- a long-chain fatty acid (MNXM726856; chebi:57560), CO2*, charge -1, SMILES [*]C(=O)[O-]
EC numbers: 6.2.1.20 (long-chain-fatty-acid--[acyl-carrier-protein] ligase)

The same reaction in each source database:
- Rhea 45588: a long-chain fatty acid + holo-[ACP] + ATP = a long-chain fatty acyl-[ACP] + AMP + diphosphate
